2-methoxyestradiol-3,17-bis-O,O-sulfamate
Homo sapiens, Comparative Toxicogenomics Database, MeSH C500344

2-methoxyestradiol-3,17-bis-O,O-sulfamate results in increased cleavage of protein:
- BID, PARP1 (PMID 15258464)

2-methoxyestradiol-3,17-bis-O,O-sulfamate analog results in decreased expression of protein:
- KDR, MKI67 (PMID 17426705)

2-methoxyestradiol-3,17-bis-O,O-sulfamate results in decreased expression of protein:
- KDR, MKI67 (PMID 17426705)

2-methoxyestradiol-3,17-bis-O,O-sulfamate analog results in decreased activity of protein:
- STS (PMID 15862969)

2-methoxyestradiol-3,17-bis-O,O-sulfamate results in decreased activity of protein:
- STS (PMID 12711022)

Interactions in context:
- 2-methoxyestradiol-3,17-bis-O,O-sulfamate results in increased cleavage of and results in increased activity of CASP3 protein (PMID 15258464)
- 2-methoxyestradiol-3,17-bis-O,O-sulfamate results in increased cleavage of and results in increased activity of CASP9 protein (PMID 15258464)
